Pathway figure: Gamma Secretase Inhibitors as Potential Therapeutic Targets for Notch Signaling in Uterine Leiomyosarcoma
Paper: Gamma Secretase Inhibitors as Potential Therapeutic Targets for Notch Signaling in Uterine Leiomyosarcoma. Yasmin Abedin, et al. Int J Mol Sci. 2022 Jun;23(11):5980. PMC9180633, F1
Possible Homo sapiens genes, matched automatically to the figure's text: ADAM10, ADAM17, RBPJ, HES1, HEY1, NRARP
Possible Mus musculus genes, matched automatically to the figure's text: Adam10, Adam17, Rbpj, Hes1, Hey1, Nrarp

Caption: Schematic representation of the Notch signaling pathway. Notch signaling is activated when a NOTCH ligand binds to a NOTCH receptor on an adjacent cell. This triggers ADAM10/17 to perform an S2 cleavage of the NOTCH receptor. γ-secretase then catalyzes an S3 cleavage of the receptor, which releases the Notch intracellular domain (NICD) from the cell membrane. The NICD translocates to the nucleus and forms a complex with DNA-binding transcription factors such as Recombination Signal Binding Protein for Immunoglobulin Kappa J Region (RBPJ) and Mastermind Like (MAML), resulting in transcription of downstream effectors such as HES1. When cells are exposed to γ-secretase inhibitors (GSIs), such as DAPT or MK-0752, S3 cleavage of the NOTCH receptor does not occur, preventing release of the NICD. Created with BioRender.com.
